Subunit: HMGCL
Organism: Homo sapiens

Complexes listed under this subunit:
- HMGCL x6 [PDB; PDB:3mp3, PDB:3mp4, PDB:3mp5, PDB:2cw6]